Complex: SCF E3 ubiquitin ligase complex, FBXO41 variant
Organism: Homo sapiens
Complex Portal accession: CPX-7982
Also called: SCF-FBXO41 complex; CRL1-FBXO41 complex; SCF-FBX41 complex
Assembly: Heterotetramer

E3 ubiquitin ligase which catalyzes the transfer of ubiquitin from an E2 enzyme to a substrate bound to a substrate receptor by promoting the formation of an isopeptide bond between the Ub carboxy-terminus and specific lysine side chains on the substrate. SCF-FBXO41 target proteins include the S-phase kinase-associated protein 2 SKP2 (Q13309) thus playing a role in the regulation of autophagy.

Properties: The cullin protein (CUL1) acts as an assembly factor that provides a scaffold for assembly of a RING box-domain protein (RBX1), the adaptor protein (SKP1) and a substrate receptor. CUL1 consists of an N-terminal helical region that adopts a long stalk-like structure and binds the SKP1-F box protein, and a C-terminal globular domain that binds RBX1. CUL1 binds the SKP1-F box protein complex through the N-terminal portion of its first cullin repeat interacting with both SKP1 and the F-box motif

Gene Ontology: ubiquitin binding (GO:0043130); ubiquitin protein ligase activity (GO:0061630); SCF ubiquitin ligase complex (GO:0019005); SCF-dependent proteasomal ubiquitin-dependent protein catabolic process (GO:0031146)

Components:
RBX1 (E3 ubiquitin-protein ligase RBX1, UniProt P62877), 1 copy
SKP1 (S-phase kinase-associated protein 1, UniProt P63208), 1 copy
CUL1 (Cullin-1, UniProt Q13616), 1 copy
FBXO41 (F-box only protein 41, UniProt Q8TF61), 1 copy

EC: 2.3.2.32
PDB structures: 1LDJ
Evidence: biological system reconstruction evidence based on inference from background scientific knowledge used in manual assertion (ECO:0005547)
References: PMID 34445249, PMID 15520277, PMID 35598880